(11R,12R)-dihydroxy-(5Z,8Z,14Z)-eicosatrienoate (cpd37778) in ModelSEED biochemistry

formula C20H33O4, charge -1; SMILES CCCCC/C=C\C[C@@H](O)[C@H](O)C/C=C\C/C=C\CCCC(=O)[O-]; InChIKey LRPPQRCHCPFBPE-FYVRRLHDSA-M

Synonyms: (11R,12R)-DHET(1-); (11R,12R)-dihydroxy-(5Z,8Z,14Z)-icosatrienoate; (5Z,8Z,11R,12R,14Z)-11,12-dihydroxyeicosatrienoate; (5Z,8Z,11R,12R,14Z)-11,12-dihydroxyicosa-5,8,14-trienoate

ChEBI 138004

Formed in:
- H2O + (11S,12R)-epoxy-(5Z,8Z,14Z)-eicosatrienoate <=> (11R,12R)-dihydroxy-(5Z,8Z,14Z)-eicosatrienoate (rxn53611)
- H2O + (11R,12S)-epoxy-(5Z,8Z,14Z)-eicosatrienoate <=> (11R,12R)-dihydroxy-(5Z,8Z,14Z)-eicosatrienoate (rxn53616)